GDP-mycosamine biosynthesis

3 reactions in ModelSEED biochemistry, ordered through shared intermediates.

1. GDP-mannose 4,6-hydro-lyase (GDP-4-dehydro-6-deoxy-D-mannose-forming) (rxn00642): GDP-mannose => H2O + GDP-4-dehydro-D-rhamnose. EC 4.2.1.47
2. GDP-4-dehydro-6-deoxy-mannose-3,4-isomerase (rxn44801): GDP-4-dehydro-D-rhamnose <=> GDP-3-dehydro-6-deoxy-alpha-D-mannose. dG'0 -0.0 +/- 0.0 kcal/mol (eQuilibrator)
3. unnamed reaction (rxn48567): H+ + Aminated-Amine-Donors + GDP-3-dehydro-6-deoxy-alpha-D-mannose <=> Deaminated-Amine-Donors + GDP-mycosamine

Classes: GDP-sugar Biosynthesis; Sugar Nucleotide Biosynthesis; Sugar Biosynthesis; Carbohydrate Biosynthesis; Antibiotic Biosynthesis; Secondary Metabolite Biosynthesis

Contained in: superpathway of candicidin biosynthesis